# Erythrodiol
KEGG compound C20945

Properties
* Formula: C30H50O2
* Exact mass: 442.3811
* Mol weight: 442.72

Reactions
* beta-Amyrin + Oxygen + [Reduced NADPH---hemoprotein reductase] <=> Erythrodiol + [Oxidized NADPH---hemoprotein reductase] + H2O (R10921, EC 1.14.14.126, 1.14.13.201)
* Erythrodiol + Oxygen + [Reduced NADPH---hemoprotein reductase] <=> Oleanolic aldehyde + [Oxidized NADPH---hemoprotein reductase] + 2 H2O (R10922, EC 1.14.14.126, 1.14.13.201)

Cross-references
* CAS: 545-48-2
* PubChem: 254741407
